MAMP (microbe-associated molecular pattern)-induced cellular signaling
Cellular reprogramming through mitogen-activated protein kinases. Justin Lee, et al. Front Plant Sci. 2015;6:940. PMC4625042, Figure 1

MAMP (microbe-associated molecular pattern)-induced cellular signaling. (A) Schematic representation of the MAMP-induced cellular signaling pathway in plant cells, using flg22 peptide as an example of a classical MAMP. See introduction text for description. Highlighted in red are the events generated by in vivo activation of the mitogen-activated protein kinases (MAPKs), MPK3 and MPK6, by transgenic expression of a constitutively active MAPK kinase (MKK5-CA). (B) Western blot analysis for detecting activated forms of MAPKs in Arabidopsis protoplasts after flg22 treatment or transfection of c-myc-tagged MKK5-CA construct. The identities of the MAPK bands are indicated on the right. Protoplast transfection and western blotting to identify specific activated MAPKs was performed as described (Ranf et al., ; Eschen-Lippold et al., ; Lassowskat et al., ). Abbreviations used: FLS2, flg22 receptor; rbohD, NADPH oxidase responsible for flg22-induced reactive oxygen species (ROS) production; CDPKs, calcium-dependent protein kinases; CBL, calcineurin-B-like protein; CIPK, CBL-interacting protein kinase; CaM, calmodulin.

Candidate Homo sapiens genes, from OCR of the figure and alias matching: MAP2K7, KRIT1, MAP2K6, MAP2K5, MAP2K4, MAP2K2, CBL, MAP2K1, MAP2K3, HMOX2
